Equation: L-pipecolate + O2 = L-1-piperideine-6-carboxylate + H2O2 + H(+)
Left side:
- L-pipecolate [L-pipecolic acid zwitterion]: CHEBI:61185; formula C6H11NO2, charge 0; SMILES O=C([O-])[C@@H]1CCCC[NH2+]1
- O2 [dioxygen]: CHEBI:15379; formula O2, charge 0; SMILES O=O
Right side:
- L-1-piperideine-6-carboxylate [(S)-1-piperideine-6-carboxylate]: CHEBI:58769; formula C6H8NO2, charge -1; SMILES O=C([O-])[C@@H]1CCCC=N1
- H2O2 [hydrogen peroxide]: CHEBI:16240; formula H2O2, charge 0; SMILES OO
- H(+) [hydron]: CHEBI:15378; formula H, charge 1; SMILES [H+]
Reaction SMILES (left to right): [H][C@@]1(C(=O)[O-])CCCC[NH2+]1.O=O>>[H][C@@]1(C(=O)[O-])CCCC=N1.[H]OO[H].[H+]
Status: approved, chemically balanced.

Enzymes curated in Swiss-Prot (8 proteins, 8 organisms):
- Homo sapiens (Human): PIPOX (Q9P0Z9; experimental; PMID:10642506)
- Schizosaccharomyces pombe (strain 972 / ATCC 24843) (Fission yeast): fap1 (O43029; experimental; PMID:16233628)
- Bos taurus (Bovine): PIPOX (Q29RU9)
- Dictyostelium discoideum (Social amoeba): DDB_G0291301 (Q54EW2)
- Metarhizium robertsii (strain ARSEF 23 / ATCC MYA-3075) (Metarhizium anisopliae (strain ARSEF 23)): swnR (E9F8M2; physiological direction right-to-left; curator inference; PMID:32786262)
- Mus musculus (Mouse): Pipox (Q9D826)
- Trichophyton mentagrophytes (strain ATCC MYA-4681 / CBS 112371) (Arthroderma benhamiae): swnR (D4AN96; physiological direction right-to-left; by similarity)
- Verticillium dahliae (strain VdLs.17 / ATCC MYA-4575 / FGSC 10137) (Verticillium wilt): SOX1 (G2XDI2; by similarity)

Literature: PMID:16233628, PMID:6809728

Enzyme classification: EC 1.5.3.7, L-pipecolate oxidase
Gene Ontology function: GO:0050031 L-pipecolate oxidase activity
Cross-references: MetaCyc L-PIPECOLATE-OXIDASE-RXN; Reactome R-HSA-6783880.3; KEGG R02204
Rhea entry RHEA:11992.
